insulin receptor substrate 4
KEGG ortholog K17446
Symbol: IRS4

## Pathways
cGMP-PKG signaling pathway (map04022)
FoxO signaling pathway (map04068)
Hormone signaling (map04081)
Autophagy - animal (map04140)
AMPK signaling pathway (map04152)
Longevity regulating pathway (map04211)
Longevity regulating pathway - multiple species (map04213)
map04900 (map04900)
Insulin signaling pathway (map04910)
Adipocytokine signaling pathway (map04920)
Regulation of lipolysis in adipocytes (map04923)
Type II diabetes mellitus (map04930)
Growth hormone synthesis, secretion and action (map04935)
Alzheimer disease (map05010)

## Diseases
Congenital nongoitrous hypothyroidism (CHNG) (H00250)

## Genes in model organisms
Homo sapiens (human): IRS4
Mus musculus (house mouse): Irs4
Rattus norvegicus (rat): Irs4

## References
Lavan BE et al. A novel 160-kDa phosphotyrosine protein in insulin-treated embryonic kidney cells is a new member of the insulin receptor substrate family. J Biol Chem 272:21403-7 (1997) PMID:9261155
Schreyer S et al. Insulin receptor substrate-4 is expressed in muscle tissue without acting as a substrate for the insulin receptor. Endocrinology 144:1211-8 (2003) doi:10.1210/en.2002-220723
